Subunit: HDDC2
Organism: Homo sapiens

Complexes listed under this subunit:
HDDC2 x2 [PDB; PDB:4l7e, PDB:4l1j, PDB:4dmb]